MNXR156210: CDP-ethanolamine: diacylglycerol ethanolamine phosphotransferase (20:5(5Z,8Z,11Z,14Z,17Z)/22:6(4Z,7Z,10Z,13Z,16Z,19Z))

Reaction: 1,2-Diacyl-sn-glycerol(20:5(5Z,8Z,11Z,14Z,17Z)/22:6(4Z,7Z,10Z,13Z,16Z,19Z)) + CDP-ethanolamine = Phosphatidylethanolamine(20:5(5Z,8Z,11Z,14Z,17Z)/22:6(4Z,7Z,10Z,13Z,16Z,19Z)) + CMP
Not balanced or not checked.
Compounds:
- 1,2-Diacyl-sn-glycerol(20:5(5Z,8Z,11Z,14Z,17Z)/22:6(4Z,7Z,10Z,13Z,16Z,19Z)) (MNXM1091574; biggM:12dgr205n3226n3)
- CDP-ethanolamine (MNXM1103456; chebi:57876), C11H19N4O11P2, charge -1, SMILES NC1=NC(=O)N([C@@H]2O[C@H](COP(=O)([O-])OP(=O)([O-])OCC[NH3+])[C@@H](O)[C@H]2O)C=C1
- Phosphatidylethanolamine(20:5(5Z,8Z,11Z,14Z,17Z)/22:6(4Z,7Z,10Z,13Z,16Z,19Z)) (MNXM1093908; biggM:pe205n3226n3)
- CMP (MNXM1103302; chebi:60377), C9H12N3O8P, charge -2, SMILES NC1=NC(=O)N([C@@H]2O[C@H](COP(=O)([O-])[O-])[C@@H](O)[C@H]2O)C=C1

The same reaction in each source database:
- BiGG ETHAPT_EPA_DHA_c (CDP-ethanolamine: diacylglycerol ethanolamine phosphotransferase (20:5(5Z,8Z,11Z,14Z,17Z)/22:6(4Z,7Z,10Z,13Z,16Z,19Z))): CMP C9H12N3O8P + H+ + Phosphatidylethanolamine(20:5(5Z,8Z,11Z,14Z,17Z)/22:6(4Z,7Z,10Z,13Z,16Z,19Z)) = CDPethanolamine C11H19N4O11P2 + 1,2-Diacyl-sn-glycerol(20:5(5Z,8Z,11Z,14Z,17Z)/22:6(4Z,7Z,10Z,13Z,16Z,19Z))
